dolichol phosphate mannose biosynthesis (Dmel)
GO-CAM causal activity model. Organism: Drosophila melanogaster.
Copy of dolichol phosphate mannose biosynthetic process (GO:0180047) from Val (PomBase) model
Gene products: Dolk, Dpm1, Dpm2, Dpm3, Gmppb

Steps, upstream to downstream:
1. enzyme activator activity, enabled by Dpm2 [GO_REF:0000024]
   occurs in: endoplasmic reticulum membrane [GO_REF:0000024]
   part of: dolichol phosphate mannose biosynthetic process [GO_REF:0000024]
   directly positively regulates (+) step 4 (Dpm1 dolichyl-phosphate beta-D-mannosyltransferase activity) [GO_REF:0000024]

2. protein-membrane adaptor activity, enabled by Dpm3 [GO_REF:0000024]
   occurs in: endoplasmic reticulum membrane [GO_REF:0000024]
   part of: dolichol phosphate mannose biosynthetic process [GO_REF:0000024]
   is constitutively upstream of step 4 (Dpm1 dolichyl-phosphate beta-D-mannosyltransferase activity) [GO_REF:0000024]

3. dolichol kinase activity, enabled by Dolk [GO_REF:0000024]
   occurs in: endoplasmic reticulum membrane [GO_REF:0000024]
   output: dolichyl phosphate(2-) (located in cytoplasmic side of endoplasmic reticulum membrane) [GO_REF:0000024]
   part of: dolichyl monophosphate biosynthetic process [GO_REF:0000024]

4. dolichyl-phosphate beta-D-mannosyltransferase activity, enabled by Dpm1 [GO_REF:0000024]
   dolichyl phosphate(2-) (located in cytoplasmic side of endoplasmic reticulum membrane) + GDP-alpha-D-mannose(2-) => dolichyl beta-D-mannosyl phosphate(1-) [GO_REF:0000024]
   occurs in: endoplasmic reticulum membrane [GO_REF:0000024]
   part of: dolichol phosphate mannose biosynthetic process [GO_REF:0000024]

5. floppase activity, enabled by protein [GO_REF:0000111]
   dolichyl beta-D-mannosyl phosphate(1-) => dolichyl beta-D-mannosyl phosphate(1-) (located in lumenal side of endoplasmic reticulum membrane) [GO_REF:0000111]
   occurs in: endoplasmic reticulum membrane [GO_REF:0000111]
   part of: dolichol phosphate mannose biosynthetic process [GO_REF:0000111]

6. mannose-1-phosphate guanylyltransferase (GTP) activity, enabled by Gmppb [GO_REF:0000024]
   occurs in: cytosol [GO_REF:0000024]
   output: GDP-alpha-D-mannose(2-) [GO_REF:0000024]
   part of: GDP-mannose biosynthetic process [GO_REF:0000024]